Pathway figure: Interactions of genes involved in tumor progression and EMT
Paper: Cyp24a1 Attenuation Limits Progression of BrafV600E-Induced Papillary Thyroid Cancer Cells and Sensitizes Them to BRAFV600E Inhibitor PLX4720. Minjing Zou, et al. Cancer Res. 2017 Apr 15;77(8):2161-2172. PMC6317881, F6
Possible Homo sapiens genes, matched automatically to the figure's text: ACAN, GJB2, TP53, VIM, EFEMP1, CDH1, PDLIM2, GAPDH, TIMP1, MMP17, MMP13, ACP5, FUT4, CTSZ, PCNA, BCL2, NES, ZEB1, CASP3, CDH2

Caption: Potential interactions of genes involved in tumor progression and EMT. A, Vitamin D–responsive genes (Gjb2, Mmp13, Mmp17, Efemp1, and Pdlim2) are shown interacting with CDH1 (E-cadherin), VIM (vimentin), TP53 (P53 tumor suppressor), Acan (aggrecan), Timp1 (tissue inhibitor of metalloproteinases 1), MMP2 (matrix metallopeptidase 2), and MMP9 (matrix metallopeptidase 9). B, Non–vitamin D-responsive genes (Fscn1, Acp5, Ctsz, Prrx1, Nes, Fut4, Abca1, and Hoxd9) are shown interacting with CDH1, CDH2 (N-cadherin), VIM, ACP5 (tartrate-resistant acid phosphatase 5), BCL2 (apoptosis regulator), ZEB1, PCNA (proliferating cell nuclear antigen), ACTA2 (alpha-actin-2), MMP2, MMP9, (matrix metallopeptidase 9), MMP3, and CASP3 (caspase-3). ITG, integrins. The figure was generated by Pathway Studio (https://www.elsevier.com/solutions/pathway-studio-biological-research).
